MNXR180156: 4-coumaryl alcohol:NADP+ oxidoreductase

Reaction: (E)-4-coumaraldehyde + NADPH = coumaryl-alcohol + NADP(+)
Not balanced or not checked.
Compounds:
- (E)-4-coumaraldehyde (MNXM4534; chebi:28353), C9H8O2, charge 0, SMILES O=C/C=C/C1=CC=C(O)C=C1
- NADPH (MNXM738702; chebi:57783), C21H26N7O17P3, charge -4, SMILES NC(=O)C1=CN([C@@H]2O[C@H](COP(=O)([O-])OP(=O)([O-])OC[C@H]3O[C@@H](N4C=NC5=C4N=CN=C5N)[C@H](OP(=O)([O-])[O-])[C@@H]3O)[C@@H](O)[C@H]2O)C=CC1
- coumaryl-alcohol (MNXM506996; seedM:cpd29952)
- NADP(+) (MNXM5; chebi:58349), C21H25N7O17P3, charge -3, SMILES NC(=O)C1=CC=C[N+]([C@@H]2O[C@H](COP(=O)([O-])OP(=O)([O-])OC[C@H]3O[C@@H](N4C=NC5=C4N=CN=C5N)[C@H](OP(=O)([O-])[O-])[C@@H]3O)[C@@H](O)[C@H]2O)=C1
EC numbers: 1.1.1.195 (cinnamyl-alcohol dehydrogenase)

The same reaction in each source database:
- ModelSEED rxn32400 (4-coumaryl alcohol:NADP+ oxidoreductase; rxn1066_c): NADPH + H+ + p-Coumaraldehyde = NADP + coumaryl-alcohol
